MYH9 (myosin, heavy chain 9, non-muscle)
Signalling relations curated in SPIKE. Organism: Homo sapiens.

Member of: MHC (nonmuscle) (family)
Upstream: f-actin activates (+) the regulation of nuclear fragmentation by myosin II, acting on MYH9 [Croft 2005, PMID 15657395]
Upstream: f-actin activates (+) the regulation of membrane blebbing by myosin II by dephosphorylation, acting on MYH9 [Mills 1999, PMID 10459006]
Interacts with: ASCC2 (IP) [PMID 16169070]; MAP3K3 (Y2H) [PMID 14743216, 17145710]; TRPM7 [PMID 18675813]; MYL9 (IP) [PMID 16169070]; TRPM6 [PMID 18675813]; VCL (IP) [PMID 16189514]; CCR5 (Y2H) [PMID 17145710]; IKBKE (Y2H) [PMID 14743216, 17145710]; YWHAZ (Y2H) [PMID 20936779]; MYO3A [PMID 16862555]; IKBKG (Y2H) [PMID 14743216, 17145710]; MEN1 (Y2H) [PMID 14508515, 17145710]; CXCR4 (Y2H) [PMID 17145710]; GRB2 (Y2H) [PMID 17145710]; RAC1 (Y2H) [PMID 20936779]; APP (Y2H) [PMID 17145710]; CHUK (Y2H) [PMID 14743216, 17145710]; S100P (Y2H) [PMID 17145710]; RIPK2 (Y2H) [PMID 14743216, 17145710]; HSP90AB1 (Y2H) [PMID 16263121, 17145710]; EPB41 (Y2H) [PMID 17145710, 17353931]; TNFRSF1B (Y2H) [PMID 14743216, 17145710]; TNFRSF1A (Y2H) [PMID 14743216, 17145710]; NFKB1 (IP) [PMID 14743216]; NFKB2 (Y2H) [PMID 14743216, 17145710]
Interacts with: NUCLEOLIN (Y2H) [PMID 17145710]